ptk7a (ZFIN:ZDB-GENE-050522-216)
GO-CAM causal activity model. Organism: Danio rerio.

Annotated activities:
- ptk7a acts causally upstream of or within cerebrospinal fluid circulation [mutant phenotype: PMID 27284198]
- ptk7a acts causally upstream of or within segmentation [mutant phenotype: PMID 25182715]
- ptk7a acts causally upstream of or within negative regulation of canonical Wnt signaling pathway [genetic interaction: PMID 23533179]
- ptk7a has no recorded molecular function [direct assay: PMID 23533179]
- ptk7a acts causally upstream of or within Wnt signaling pathway, planar cell polarity pathway (part of axis elongation) [mutant phenotype: PMID 23533179]
- ptk7a acts causally upstream of or within skeletal system development [mutant phenotype: PMID 25182715]